Nsg1 (MGI:MGI:109149)
GO-CAM causal activity model. Organism: Mus musculus.

Other statements:
- Nsg1 (located in endosome (part of neuron)) [PMID 19063943]
- Nsg1 (located in lateral plasma membrane (part of hippocampus stratum radiatum)) [PMID 19063943]
- Nsg1 (located in postsynaptic membrane (part of hippocampus stratum radiatum)) [PMID 19063943]